Diglucosyl-1,2 diisoheptadecanoylglycerol (cpd15731) in ModelSEED biochemistry

formula C49H92O15, charge 0, mass 920.0

Formed in:
- UDP-glucose + Monoglucosyl-1,2 diisoheptadecanoylglycerol <=> UDP + H+ + Diglucosyl-1,2 diisoheptadecanoylglycerol (rxn10274)
Consumed in:
- 0.01816 phosphatidylethanolamine ditetradecanoyl + 0.07327 phosphatidylethanolamine dihexadecanoyl + 0.02483 phosphatidylethanolamine dioctadecanoyl + 0.005699 Phosphatidylglycerol ditetradecanoyl + 0.02308 Phosphatidylglycerol dihexadecanoyl + 0.007846 Phosphatidylglycerol dioctadecanoyl + 0.05369 Diisoheptadecanoylphosphatidylethanolamine + 0.1262 Dianteisoheptadecanoylphosphatidylethanolamine + 0.008684 Diisotetradecanoylphosphatidylethanolamine + 0.1459 Diisopentadecanoylphosphatidylethanolamine + 0.2473 Dianteisopentadecanoylphosphatidylethanolamine + 0.0341 Diisohexadecanoylphosphatidylethanolamine + 0.008709 Triglucosyl-1,2 dipalmitoylglycerol + 0.002095 Triglucosyl-1,2 dimyristoylglycerol + 0.003029 Triglucosyl-1,2 distearoylglycerol + 0.006468 Triglucosyl-1,2 diisoheptadecanoylglycerol + 0.0152 Triglucosyl-1,2 dianteisoheptadecanoylglycerol + 0.001002 Triglucosyl-1,2 diisotetradecanoylglycerol + 0.0171 Triglucosyl-1,2 diisopentadecanoylglycerol + 0.02897 Triglucosyl-1,2 dianteisopentadecanoylglycerol + 0.004053 Triglucosyl-1,2 diisohexadecanoylglycerol + 0.01694 Diisoheptadecanoylphosphatidylglycerol + 0.03982 Dianteisoheptadecanoylphosphatidylglycerol + 0.002726 Diisotetradecanoylphosphatidylglycerol + 0.04589 Diisopentadecanoylphosphatidylglycerol + 0.07776 Dianteisopentadecanoylphosphatidylglycerol + 0.01074 Diisohexadecanoylphosphatidylglycerol + 0.01447 Diglucosyl-1,2 dipalmitoylglycerol + 0.003517 Diglucosyl-1,2 dimyristoylglycerol + 0.004989 Diglucosyl-1,2 distearoylglycerol + 0.0107 Diglucosyl-1,2 diisoheptadecanoylglycerol + 0.02515 Diglucosyl-1,2 dianteisoheptadecanoylglycerol + 0.001682 Diglucosyl-1,2 diisotetradecanoylglycerol + 0.02855 Diglucosyl-1,2 diisopentadecanoylglycerol + 0.04838 Diglucosyl-1,2 dianteisopentadecanoylglycerol + 0.006735 Diglucosyl-1,2 diisohexadecanoylglycerol + 0.01119 Monoglucosyl-1,2 dipalmitoylglycerol + 0.00276 Monoglucosyl-1,2 dimyristoylglycerol + 0.003807 Monoglucosyl-1,2 distearoylglycerol + 0.008216 Monoglucosyl-1,2 diisoheptadecanoylglycerol + 0.01931 Monoglucosyl-1,2 dianteisoheptadecanoylglycerol + 0.00132 Monoglucosyl-1,2 diisotetradecanoylglycerol + 0.02224 Monoglucosyl-1,2 diisopentadecanoylglycerol + 0.03768 Monoglucosyl-1,2 dianteisopentadecanoylglycerol + 0.005208 Monoglucosyl-1,2 diisohexadecanoylglycerol + 0.002845 Palmitoyllysylphophatidylglycerol + 0.0006934 Myristoyllysylphophatidylglycerol + 0.0009777 Stearoyllysylphophatidylglycerol + 0.0021 Isoheptadecanoyllysylphophatidylglycerol + 0.004935 Anteisoheptadecanoyllysylphophatidylglycerol + 0.0003316 Isotetradecanoyllysylphophatidylglycerol + 0.005621 Isopentadecanoyllysylphophatidylglycerol + 0.009523 Anteisopentadecanoyllysylphophatidylglycerol + 0.001324 Isohexadecanoyllysylphophatidylglycerol + 0.0005977 Palmitoylcardiolipin (B. subtilis) + 0.0001484 Myristoylcardiolipin (B. subtilis) + 0.0002022 Stearoylcardiolipin (B. subtilis) + 0.0004375 Isoheptadecanoylcardiolipin (B. subtilis) + 0.001028 Anteisoheptadecanoylcardiolipin (B. subtilis) + 0.001192 Isopentadecanoylcardiolipin (B. subtilis) + 0.002019 Anteisopentadecanoylcardiolipin (B. subtilis) + 0.0002781 Isohexadecanoylcardiolipin (B. subtilis) <=> Lipid composition of B. subtilis (rxn10201)
- UDP-glucose + Diglucosyl-1,2 diisoheptadecanoylglycerol <=> UDP + H+ + Triglucosyl-1,2 diisoheptadecanoylglycerol (rxn10247)
- 24 CDPglycerol + Diglucosyl-1,2 diisoheptadecanoylglycerol <=> 24 CMP + 24 H+ + Isoheptadecanoyllipoteichoic acid (n=24), linked, unsubstituted (rxn10292, EC 2.7.8.12)
- 0.0115188 Phosphatidylglycerol ditetradecanoyl + 0.0466491 Phosphatidylglycerol dihexadecanoyl + 0.0158583 Phosphatidylglycerol dioctadecanoyl + 0.0176025 Triglucosyl-1,2 dipalmitoylglycerol + 0.00423439 Triglucosyl-1,2 dimyristoylglycerol + 0.00612218 Triglucosyl-1,2 distearoylglycerol + 0.0130731 Triglucosyl-1,2 diisoheptadecanoylglycerol + 0.0307221 Triglucosyl-1,2 dianteisoheptadecanoylglycerol + 0.00202523 Triglucosyl-1,2 diisotetradecanoylglycerol + 0.0345623 Triglucosyl-1,2 diisopentadecanoylglycerol + 0.0585539 Triglucosyl-1,2 dianteisopentadecanoylglycerol + 0.00819188 Triglucosyl-1,2 diisohexadecanoylglycerol + 0.0342389 Diisoheptadecanoylphosphatidylglycerol + 0.0804838 Dianteisoheptadecanoylphosphatidylglycerol + 0.00550976 Diisotetradecanoylphosphatidylglycerol + 0.0927524 Diisopentadecanoylphosphatidylglycerol + 0.157168 Dianteisopentadecanoylphosphatidylglycerol + 0.0217076 Diisohexadecanoylphosphatidylglycerol + 0.0292466 Diglucosyl-1,2 dipalmitoylglycerol + 0.00710852 Diglucosyl-1,2 dimyristoylglycerol + 0.0100837 Diglucosyl-1,2 distearoylglycerol + 0.0216267 Diglucosyl-1,2 diisoheptadecanoylglycerol + 0.0508329 Diglucosyl-1,2 dianteisoheptadecanoylglycerol + 0.00339964 Diglucosyl-1,2 diisotetradecanoylglycerol + 0.057705 Diglucosyl-1,2 diisopentadecanoylglycerol + 0.0977851 Diglucosyl-1,2 dianteisopentadecanoylglycerol + 0.0136127 Diglucosyl-1,2 diisohexadecanoylglycerol + 0.0226171 Monoglucosyl-1,2 dipalmitoylglycerol + 0.00557848 Monoglucosyl-1,2 dimyristoylglycerol + 0.00769467 Monoglucosyl-1,2 distearoylglycerol + 0.0166061 Monoglucosyl-1,2 diisoheptadecanoylglycerol + 0.0390292 Monoglucosyl-1,2 dianteisoheptadecanoylglycerol + 0.00266797 Monoglucosyl-1,2 diisotetradecanoylglycerol + 0.0449513 Monoglucosyl-1,2 diisopentadecanoylglycerol + 0.0761584 Monoglucosyl-1,2 dianteisopentadecanoylglycerol + 0.0105264 Monoglucosyl-1,2 diisohexadecanoylglycerol + 0.00575028 Palmitoyllysylphophatidylglycerol + 0.00140149 Myristoyllysylphophatidylglycerol + 0.00197612 Stearoyllysylphophatidylglycerol + 0.0042445 Isoheptadecanoyllysylphophatidylglycerol + 0.00997457 Anteisoheptadecanoyllysylphophatidylglycerol + 0.000670226 Isotetradecanoyllysylphophatidylglycerol + 0.0113611 Isopentadecanoyllysylphophatidylglycerol + 0.0192478 Anteisopentadecanoyllysylphophatidylglycerol + 0.00267606 Isohexadecanoyllysylphophatidylglycerol + 0.00120806 Palmitoylcardiolipin (B. subtilis) + 0.000299945 Myristoylcardiolipin (B. subtilis) + 0.000408685 Stearoylcardiolipin (B. subtilis) + 0.00088427 Isoheptadecanoylcardiolipin (B. subtilis) + 0.00207778 Anteisoheptadecanoylcardiolipin (B. subtilis) + 0.00240926 Isopentadecanoylcardiolipin (B. subtilis) + 0.00408078 Anteisopentadecanoylcardiolipin (B. subtilis) + 0.000562093 Isohexadecanoylcardiolipin (B. subtilis) <=> Lipid composition of B. subtilis (rxn13568)